E3 ubiquitin-protein ligase Mdm2 (gene MDM2, UniProt Q00987, HMDBP02432, locus 12q14.3-q15); also called Double minute 2 protein, Hdm2, Oncoprotein Mdm2, p53-binding protein Mdm2

Organism: Homo sapiens
EC: 2.3.2.27
Location: Nucleus; Nucleus; Cytoplasm; nucleolus; nucleoplasm
General function: Involved in negative regulation of apoptosis
Specific function: E3 ubiquitin-protein ligase that mediates ubiquitination of p53/TP53, leading to its degration by the proteasome. Inhibits p53/TP53- and p73/TP73-mediated cell cycle arrest and apoptosis by binding its transcriptional activation domain. Also acts as an ubiquitin ligase E3 toward itself and ARRB1. Permits the nuclear export of TP53/p53. Promotes proteasome-dependent ubiquitin- independent degradation of retinoblastoma RB1 protein. Inhibits DAXX-mediated apoptosis by inducing its ubiquitination and degradation
Domains: SWIB (PF02201), zf-RanBP (PF00641)

Associated metabolites
Adenosine monophosphate; Pyrophosphate; Adenosine triphosphate; Phosphate

Pathways
Bafetinib Inhibition of BCR-ABL (SMP31699); BCR-ABL Action in CML Pathogenesis (SMP31692); Bosutinib Inhibition of BCR-ABL (SMP31698); Dasatinib Inhibition of BCR-ABL (SMP31696); Imatinib Inhibition of BCR-ABL (SMP31694); Nilotinib Inhibition of BCR-ABL (SMP31697); Ponatinib Inhibition of BCR-ABL (SMP31700)

Gene Ontology
Component: cell part; intracellular
Function: ion binding; binding; transition metal ion binding; zinc ion binding; metal ion binding; protein binding; cation binding

References
PMID 14702039, PMID 15489334, PMID 19690332, PMID 16541075, PMID 15878855, PMID 10608892, PMID 18566590, PMID 1614537, PMID 8705862, PMID 10597303, PMID 11351297, PMID 7651818, PMID 9270029, PMID 15315825, PMID 11087894, PMID 7689721, PMID 9450543, PMID 10611322, PMID 10722742, PMID 10707090, PMID 10723139, PMID 12883554, PMID 15053880, PMID 16219768, PMID 16337594, PMID 15632057, PMID 16479015, PMID 16845383, PMID 17460193, PMID 17290220, PMID 17110379, PMID 17470788, PMID 18768758, PMID 19838211, PMID 20173098, PMID 8875929, PMID 16402859, PMID 16474402